Causal activity model. Organism: Mus musculus.

1. activity of Scn11a [PMID 18270172]
   part of: action potential initiation [PMID 18270172]

2. activity of Scn11a [PMID 18270172]
   part of: sodium ion transmembrane transport [PMID 18270172]

3. activity of Scn11a [PMID 18270172]
   part of: inflammatory response [PMID 18270172]

Gene products: Scn11a

Model: Scn11a mouse PMID:18270172